Equation: (S)-(2,4-dichlorophenoxy)propanoate + 2-oxoglutarate + O2 = 2,4-dichlorophenol + pyruvate + succinate + CO2
Participants:
- (S)-(2,4-dichlorophenoxy)propanoate [(S)-dichlorprop(1−)]: CHEBI:75287; formula C9H7Cl2O3, charge -1; SMILES C[C@H](Oc1ccc(Cl)cc1Cl)C(=O)[O-]
- 2-oxoglutarate [2-oxoglutarate(2−)]: CHEBI:16810; formula C5H4O5, charge -2; SMILES O=C([O-])CCC(=O)C(=O)[O-]
- O2 [dioxygen]: CHEBI:15379; formula O2, charge 0; SMILES O=O
- 2,4-dichlorophenol: CHEBI:16738; formula C6H4Cl2O, charge 0; SMILES Oc1ccc(Cl)cc1Cl
- pyruvate: CHEBI:15361; formula C3H3O3, charge -1; SMILES CC(=O)C(=O)[O-]
- succinate [succinate(2−)]: CHEBI:30031; formula C4H4O4, charge -2; SMILES O=C([O-])CCC(=O)[O-]
- CO2 [carbon dioxide]: CHEBI:16526; formula CO2, charge 0; SMILES O=C=O
Reaction SMILES (left to right): C[C@H](OC1=C(Cl)C=C(Cl)C=C1)C(=O)[O-].O=C([O-])CCC(=O)C(=O)[O-].O=O>>OC1=CC=C(Cl)C=C1Cl.CC(=O)C(=O)[O-].O=C([O-])CCC(=O)[O-].O=C=O
Status: approved, chemically balanced.

Enzymes curated in Swiss-Prot (2 proteins, 2 organisms):
- Delftia acidovorans (Pseudomonas acidovorans) (Comamonas acidovorans): sdpA (P83309; experimental)
- Sphingobium herbicidovorans (strain ATCC 700291 / DSM 11019 / CCUG 56400 / KCTC 2939 / LMG 18315 / NBRC 16415 / MH) (Sphingomonas herbicidovorans): sdpA (Q700X4; experimental; PMID:16731970, PMID:16820480)

Literature: PMID:16731970, PMID:16820480, PMID:12501996

Enzyme classification: EC 1.14.11.43, (S)-dichlorprop dioxygenase (2-oxoglutarate)
Cross-references: MetaCyc RXN-14821; KEGG R10487
Rhea entry RHEA:37827.
